FGFR3
Organism: Homo sapiens
Protein name: Fibroblast growth factor receptor 3

Ligands in cell-cell communication lists:
- FGF2 (Fibroblast growth factor 2): listed by Baccin 2019 (via LIANA), CellCall (via LIANA), CellChatDB (via LIANA), CellChatDB v2, CellPhoneDB v5, CellTalkDB, Cellinker (via LIANA), ConnectomeDB2025, EMBRACE (via LIANA), HPMR (via LIANA), ICELLNET v2, LIANA consensus, LRdb, NicheNet v1, NicheNet v2, OmniPath ligrecextra, Pavlicev 2017, Qiao 2014, Ramilowski 2015, Raredon 2019, connectomeDB2020, iTALK; FGF signalling; secreted signaling; Signaling by Fibroblast growth factor; ligand-receptor; Growth factor: FGF family; secreted ligand; literature supported; stimulation; growth factor; FGF; PMID 4393358, 25772309, 16597617, 8663044, 10574949, 21894939, 15780951, 22298955, 9045692
- FGF1 (Fibroblast growth factor 1): listed by Baccin 2019 (via LIANA), CellCall (via LIANA), CellChatDB (via LIANA), CellChatDB v2, CellPhoneDB v5, CellTalkDB, Cellinker (via LIANA), ConnectomeDB2025, EMBRACE (via LIANA), ICELLNET v2, LIANA consensus, LRdb, NicheNet v1, NicheNet v2, OmniPath ligrecextra, Pavlicev 2017, Qiao 2014, Ramilowski 2015, Raredon 2019, connectomeDB2020, iTALK; FGF signalling; secreted signaling; Signaling by Fibroblast growth factor; ligand-receptor; Growth factor: FGF family; secreted ligand; literature supported; stimulation; growth factor; FGF; PMID 4393358, 27458533, 25772309, 16597617, 10574949, 14732692, 21894939, 24509440, 22955284, 9045692, 22244757, 8576175, 22298955, 17145710
- FGF17 (Fibroblast growth factor 17): listed by Baccin 2019 (via LIANA), CellCall (via LIANA), CellChatDB (via LIANA), CellChatDB v2, CellPhoneDB v5, CellTalkDB, Cellinker (via LIANA), ConnectomeDB2025, EMBRACE (via LIANA), ICELLNET v2, LIANA consensus, LRdb, NicheNet v1, NicheNet v2, OmniPath ligrecextra, Pavlicev 2017, Qiao 2014, Ramilowski 2015, connectomeDB2020, iTALK; FGF signalling; secreted signaling; Signaling by Fibroblast growth factor; ligand-receptor; Growth factor: FGF family; secreted ligand; literature supported; stimulation; growth factor; PMID 4393358, 27458533, 25772309, 16597617, 10751172
- FGF8 (Fibroblast growth factor 8): listed by Baccin 2019 (via LIANA), CellCall (via LIANA), CellChatDB (via LIANA), CellChatDB v2, CellPhoneDB v5, CellTalkDB, Cellinker (via LIANA), ConnectomeDB2025, EMBRACE (via LIANA), ICELLNET v2, LIANA consensus, LRdb, NicheNet v1, NicheNet v2, OmniPath ligrecextra, Pavlicev 2017, Qiao 2014, Ramilowski 2015, connectomeDB2020, iTALK; FGF signalling; secreted signaling; Signaling by Fibroblast growth factor; ligand-receptor; Growth factor: FGF family; secreted ligand; literature supported; growth factor; PMID 4393358, 27458533, 25772309, 16597617, 8663044, 11486033, 10574949, 22244757
- FGF9 (Fibroblast growth factor 9): listed by Baccin 2019 (via LIANA), CellCall (via LIANA), CellChatDB (via LIANA), CellChatDB v2, CellPhoneDB v5, CellTalkDB, Cellinker (via LIANA), ConnectomeDB2025, EMBRACE (via LIANA), ICELLNET v2, LIANA consensus, LRdb, NicheNet v1, NicheNet v2, OmniPath ligrecextra, Pavlicev 2017, Qiao 2014, Ramilowski 2015, connectomeDB2020, iTALK; FGF signalling; secreted signaling; Signaling by Fibroblast growth factor; ligand-receptor; Growth factor: FGF family; secreted ligand; literature supported; stimulation; growth factor; PMID 4393358, 27458533, 25772309, 16597617, 15231666, 10574949, 8576175, 8663044, 23331499
- FGF18 (Fibroblast growth factor 18): listed by Baccin 2019 (via LIANA), CellCall (via LIANA), CellChatDB (via LIANA), CellChatDB v2, CellTalkDB, Cellinker (via LIANA), ConnectomeDB2025, EMBRACE (via LIANA), ICELLNET v2, LIANA consensus, LRdb, NicheNet v1, NicheNet v2, OmniPath ligrecextra, Pavlicev 2017, Qiao 2014, Ramilowski 2015, connectomeDB2020, iTALK; FGF signalling; secreted signaling; Growth factor: FGF family; secreted ligand; literature supported; stimulation; growth factor; PMID 4393358, 25772309, 16597617, 15781473, 10751172
- FGF5 (Fibroblast growth factor 5): listed by Baccin 2019 (via LIANA), CellCall (via LIANA), CellChatDB (via LIANA), CellChatDB v2, CellTalkDB, Cellinker (via LIANA), ConnectomeDB2025, EMBRACE (via LIANA), ICELLNET v2, LIANA consensus, LRdb, NicheNet v1, NicheNet v2, OmniPath ligrecextra, Pavlicev 2017, Qiao 2014, Ramilowski 2015, connectomeDB2020, iTALK; FGF signalling; secreted signaling; Growth factor: FGF family; secreted ligand; literature supported; growth factor; PMID 4393358, 25772309, 16597617, 8663044, 9045692
- FGF16 (Fibroblast growth factor 16): listed by Baccin 2019 (via LIANA), CellCall (via LIANA), CellChatDB (via LIANA), CellChatDB v2, CellTalkDB, Cellinker (via LIANA), ConnectomeDB2025, EMBRACE (via LIANA), ICELLNET v2, LIANA consensus, LRdb, NicheNet v1, NicheNet v2, OmniPath ligrecextra, Pavlicev 2017, Ramilowski 2015, connectomeDB2020, iTALK; FGF signalling; secreted signaling; Growth factor: FGF family; secreted ligand; literature supported; stimulation; growth factor; PMID 4393358, 25772309, 16597617
- FGF4 (Fibroblast growth factor 4): listed by Baccin 2019 (via LIANA), CellCall (via LIANA), CellChatDB (via LIANA), CellChatDB v2, CellTalkDB, Cellinker (via LIANA), ConnectomeDB2025, ICELLNET v2, LIANA consensus, LRdb, NicheNet v1, NicheNet v2, OmniPath ligrecextra, Pavlicev 2017, Qiao 2014, Ramilowski 2015, connectomeDB2020, iTALK; FGF signalling; secreted signaling; Growth factor: FGF family; secreted ligand; literature supported; growth factor; PMID 4393358, 25772309, 16597617, 11486033, 8663044, 9045692
- FGF19 (Fibroblast growth factor 19): listed by Baccin 2019 (via LIANA), CellCall (via LIANA), CellChatDB (via LIANA), CellChatDB v2, CellTalkDB, ConnectomeDB2025, EMBRACE (via LIANA), ICELLNET v2, LIANA consensus, LRdb, NicheNet v1, NicheNet v2, OmniPath ligrecextra, Pavlicev 2017, Ramilowski 2015, connectomeDB2020, iTALK; FGF signalling; secreted signaling; Growth factor: FGF family; secreted ligand; literature supported; stimulation; growth factor; PMID 4393358, 25772309, 16597617
- FGF23 (Fibroblast growth factor 23): listed by Baccin 2019 (via LIANA), CellCall (via LIANA), CellChatDB (via LIANA), CellChatDB v2, CellTalkDB, Cellinker (via LIANA), ConnectomeDB2025, EMBRACE (via LIANA), ICELLNET v2, LIANA consensus, LRdb, NicheNet v1, NicheNet v2, OmniPath ligrecextra, Ramilowski 2015, connectomeDB2020, iTALK; FGF signalling; secreted signaling; Growth factor: FGF family; secreted ligand; literature supported; predicted; stimulation; growth factor; PMID 4393358, 25772309, 16597617, 12032146, 16081635, 37286607
- FGF6 (Fibroblast growth factor 6): listed by Baccin 2019 (via LIANA), CellCall (via LIANA), CellChatDB (via LIANA), CellChatDB v2, CellTalkDB, Cellinker (via LIANA), ConnectomeDB2025, EMBRACE (via LIANA), ICELLNET v2, LIANA consensus, LRdb, NicheNet v1, NicheNet v2, OmniPath ligrecextra, Ramilowski 2015, connectomeDB2020, iTALK; FGF signalling; secreted signaling; Growth factor: FGF family; secreted ligand; literature supported; predicted; growth factor; PMID 4393358, 25772309, 16597617, 8663044
- FGF20 (Fibroblast growth factor 20): listed by CellCall (via LIANA), CellChatDB (via LIANA), CellChatDB v2, CellPhoneDB v5, CellTalkDB, Cellinker (via LIANA), ConnectomeDB2025, ICELLNET v2, LIANA consensus, LRdb, NicheNet v1, NicheNet v2, OmniPath ligrecextra, connectomeDB2020; FGF signalling; secreted signaling; Signaling by Fibroblast growth factor; ligand-receptor; Growth factor: FGF family; secreted ligand; predicted; stimulation; PMID 4393358, 25772309, 16597617
- FGF3 (Fibroblast growth factor 3): listed by Baccin 2019 (via LIANA), CellCall (via LIANA), CellTalkDB, Cellinker (via LIANA), EMBRACE (via LIANA), LIANA consensus, LRdb, NicheNet v1, NicheNet v2, OmniPath ligrecextra, Ramilowski 2015, connectomeDB2020, iTALK; secreted ligand; literature supported; predicted; growth factor; PMID 8663044
- FGF7 (Fibroblast growth factor 7): listed by CellCall (via LIANA), CellTalkDB, Cellinker (via LIANA), EMBRACE (via LIANA), LIANA consensus, LRdb, NicheNet v1, NicheNet v2, OmniPath ligrecextra, Qiao 2014, Ramilowski 2015, connectomeDB2020, iTALK; secreted ligand; literature supported; predicted; growth factor; PMID 8663044, 9045692
- FGF21 (Fibroblast growth factor 21): listed by CellCall (via LIANA), CellChatDB (via LIANA), CellChatDB v2, CellTalkDB, Cellinker (via LIANA), ConnectomeDB2025, ICELLNET v2, LIANA consensus, LRdb, NicheNet v2, OmniPath ligrecextra; FGF signalling; secreted signaling; Growth factor: FGF family; stimulation; PMID 4393358, 25772309, 16597617
- FGF13 (Fibroblast growth factor 13): listed by CellTalkDB, EMBRACE (via LIANA), LIANA consensus, LRdb, NicheNet v1, NicheNet v2, OmniPath ligrecextra, Pavlicev 2017, Ramilowski 2015, iTALK; putative; growth factor; PMID 16597617
- FGF11 (Fibroblast growth factor 11): listed by CellTalkDB, EMBRACE (via LIANA), LRdb, NicheNet v1, NicheNet v2, OmniPath ligrecextra, Pavlicev 2017, Ramilowski 2015, iTALK; putative; growth factor; PMID 16597617
- FGF12 (Fibroblast growth factor 12): listed by CellTalkDB, EMBRACE (via LIANA), LRdb, NicheNet v1, NicheNet v2, OmniPath ligrecextra, Pavlicev 2017, Ramilowski 2015, iTALK; putative; growth factor; PMID 16597617
- FGF14 (Fibroblast growth factor 14): listed by CellTalkDB, EMBRACE (via LIANA), LRdb, NicheNet v1, NicheNet v2, OmniPath ligrecextra, Pavlicev 2017, Ramilowski 2015, iTALK; putative; growth factor; PMID 16597617
- HSP90AA1 (Heat shock protein HSP 90-alpha): listed by CellTalkDB, Cellinker (via LIANA), EMBRACE (via LIANA), LRdb, OmniPath ligrecextra, Ramilowski 2015, connectomeDB2020, iTALK; secreted ligand; literature supported; PMID 21487019
- FGF10 (Fibroblast growth factor 10): listed by EMBRACE (via LIANA), NicheNet v1, NicheNet v2, OmniPath ligrecextra, Pavlicev 2017, Ramilowski 2015, iTALK; putative; growth factor
- BGN (Biglycan): listed by ConnectomeDB2025, ICELLNET v2, NicheNet v2, connectomeDB2020; Growth factor: FGF family; secreted ligand; PMID 25260943
- KL (Klotho): listed by NicheNet v1, NicheNet v2, OmniPath ligrecextra; predicted; PMID 37286607
- CHGB (Secretogranin-1): listed by NicheNet v1, Qiao 2014; predicted
- EPHA4 (Ephrin type-A receptor 4): listed by Cellinker (via LIANA), NicheNet v2
- IL1RAPL2 (X-linked interleukin-1 receptor accessory protein-like 2): listed by Cellinker (via LIANA), ICELLNET v2; Growth factor: FGF family; PMID 32822567
- 24-Epibrassinolide: listed by MetaLinksDB; metabolite binding; score 339
- BMP2 (Bone morphogenetic protein 2): listed by NicheNet v1; predicted
- BMP4 (Bone morphogenetic protein 4): listed by NicheNet v1; predicted
- CCN2 (CCN family member 2): listed by ConnectomeDB2025; PMID 23142580
- CTGF: listed by NicheNet v1; predicted
- D-Mannose: listed by MetaLinksDB; metabolite binding; score 439
- EPHA1 (Ephrin type-A receptor 1): listed by Cellinker (via LIANA)
- EPHA2 (Ephrin type-A receptor 2): listed by Cellinker (via LIANA)
- EPHA3 (Ephrin type-A receptor 3): listed by Cellinker (via LIANA)
- EPHA5 (Ephrin type-A receptor 5): listed by Cellinker (via LIANA)
- EPHA7 (Ephrin type-A receptor 7): listed by Cellinker (via LIANA)
- FAM3B (Protein FAM3B): listed by ConnectomeDB2025; PMID 33975953
- Fumaric acid: listed by MetaLinksDB; metabolite binding; score 428
- HSPG2 (Basement membrane-specific heparan sulfate proteoglycan core protein): listed by NicheNet v1; predicted
- IL17RD (Interleukin-17 receptor D): listed by OmniPath ligrecextra; inhibition
- KLB (Beta-klotho): listed by OmniPath ligrecextra; stimulation
- L-2,4-diaminobutyric acid: listed by MetaLinksDB; metabolite binding; score 428
- LRRTM2 (Leucine-rich repeat transmembrane neuronal protein 2): listed by NicheNet v2
- PIK3CB (Phosphatidylinositol 4,5-bisphosphate 3-kinase catalytic subunit beta isoform): listed by NicheNet v1; predicted
- Sulfate: listed by MetaLinksDB; metabolite binding; score 815
- Sunitinib: listed by MetaLinksDB; metabolite binding; score 705; metabolite inhibition
- beta-Sitostenone: listed by MetaLinksDB; metabolite binding; score 428